Candidate Homo sapiens genes, from OCR of the figure and alias matching: MTOR, PTEN, GAS5, FOXO1
Candidate Mus musculus genes, from OCR of the figure and alias matching: Mtor, Pten, Gas5, Foxo1

Caption: GAS5 and PI3K/AKT/mTOR pathway in breast cancer. Straight arrows: stimulation, blunt arrows: inhibitory effects, dotted line: estimated impact, lightning bolt: proteins often affected by mutations in breast cancer. Two consecutive arrows indicate other participants in the process, i.e., that the connection is not direct but occurs through intermediaries.
Paper: Long Noncoding RNA GAS5 in Breast Cancer: Epigenetic Mechanisms and Biological Functions. Elena A. Filippova, et al. Int J Mol Sci. 2021 Jul;22(13):6810. PMC8267719, F3
Pathway figure: Long Noncoding RNA GAS5 in Breast Cancer: Epigenetic Mechanisms and Biological Functions
